Neurologic Dysfunction
Organism: Homo sapiens
Source: DisGeNet, disease

Members (5):
1. ALDH5A1, ATP7A, CNDP1, GDNF, PITX3